PTEN (Homo sapiens): relations recorded in Comparative Toxicogenomics Database
Gene-to-gene relations here were derived automatically, often by joining two papers through a shared chemical. They need not mean that one gene acts on the other.

PTEN changes the state of AGT [PMID 26111765, 26548909]; AKT1 [PMID 1652056, 7637810, 7982920, 8052307, 8524413, 8617294 and 80 more]; ALDH3B1 [PMID 20699116, 26548909]; AR [PMID 18819937]; ATR [PMID 37802411]; BAD [PMID 17359293]; CACNA1C [PMID 12807996]; CASP3 [PMID 17684018]; CASP7 [PMID 17684018]; CDK1 [PMID 22730174]; CHEK1 [PMID 37802411]; CREB1 [PMID 12807996]; EIF4EBP1 [PMID 20453058, 21195169]; FOXO1 [PMID 20453058]; GSK3B [PMID 20453058]; IRS1 [PMID 19435893]; KLK3 [PMID 18819937]; MAPK1 [PMID 14975756, 22613215, 24568969, 27107786]; MAPK3 [PMID 14975756, 18819937, 22613215, 24568969, 27107786]; MTOR [PMID 1652056, 7982920, 8052307, 9029085, 9307042, 9593664 and 28 more]; PARP1 [PMID 16807353, 17684018, 20453058, 24831963, 33806232]; PTK2 [PMID 8681945, 9593664, 9811831, 10555148, 10995436, 12808147 and 3 more]; RPS6 [PMID 20453058]; RPS6KB1 [PMID 20453058, 21195169]; TP53 [PMID 26548909, 30658077].
PTEN changes the state of VASP [PMID 18819937]; WEE1 [PMID 22730174].
PTEN controls expression of AKT1 [PMID 16438844, 33256086]; BAD [PMID 16438844]; BECN1 [PMID 27107786]; CA9 [PMID 19808899]; CCND1; CDKN1A [PMID 17684018]; CDKN1B; CXCL8 [PMID 22532600]; FTH1 [PMID 23829535]; H2AX [PMID 37802411]; HIF1A [PMID 19808899]; IL6 [PMID 22532600]; KLK3 [PMID 18819937]; MAP1LC3B [PMID 27107786]; MT2A [PMID 21883094, 22613215]; MTOR [PMID 27107786]; PTGS2 [PMID 15980035]; SLC2A1 [PMID 19808899]; SLC30A1 [PMID 21883094]; TP53 [PMID 17684018, 33256086]; VEGFA [PMID 19808899].
PTEN controls production of malonaldehyde [PMID 26548909].
PTEN has its expression controlled by ACVRL1 [PMID 34524572]; AGT; AHR [PMID 19815066]; AKT1; AR [PMID 27473015]; CASC9 [PMID 35238236]; CREBBP; CXCL12; EGF; EGR1; EP300; ESR1 [PMID 19264808, 20302909]; ESR2 [PMID 21732360]; FHL2 [PMID 19815066]; FOSL1 [PMID 35499148]; GSN [PMID 14975756]; HDAC6 [PMID 34910997]; HIF1A [PMID 29501572]; IFNG [PMID 17960384]; IL18; IL6 [PMID 17219378]; INS [PMID 28628672]; JUN [PMID 16676006, 17346688]; KAT5; LIF.
PTEN has its expression controlled by MAPK8 [PMID 20534739]; MET; MIR19A [PMID 20857258, 27113042, 29864457]; MIR19B1 [PMID 27113042, 27289489, 29864457]; MIR21 [PMID 23466500, 27107786, 29501572, 34524572, 34942272]; MIR34C [PMID 35499148]; MT2A [PMID 14975756, 22613215]; MTOR [PMID 18776922]; NCOA1; NCOA3; NCOA4 [PMID 11751618, 19815066]; NOG [PMID 27188386]; OSM; PPARG [PMID 16425225]; PTK2 [PMID 14975756, 22613215]; RELA [PMID 22387281]; RPTOR [PMID 18776922]; SOD2; SOS1-IT1 [PMID 35279586]; SRC [PMID 19815066]; STAT3; TGFB1; TGFB1I1; TNF; VEGFA.
PTEN has its state changed by AHR [PMID 15313215]; AS3MT [PMID 25194983, 28823542, 29859237]; GPX4 [PMID 15313215, 22433871]; GSTO1 [PMID 12928150, 16930657, 28823542]; NOX4 [PMID 15313215, 22433871]; PAFAH2 [PMID 15313215, 22433871]; PCYT1A [PMID 15313215, 18930839]; PEMT [PMID 15313215, 29416063]; PLPP6 [PMID 15313215, 18930839]; PNPLA6 [PMID 15313215, 36336212]; TGFB1; TNF [PMID 15313215, 22433871]; TXN [PMID 15313215].
PTEN is affected by (-)-epigallocatechin 3-gallate [PMID 22348037, 32512070]; (20R)-17,20-dihydroxypregn-4-en-3-one [PMID 18324785]; (24S)-24-hydroxycholesterol [PMID 17873880]; (Dimethoxymethyl)benzene [PMID 18324785]; (S)-naringenin [PMID 16118406, 17716812, 36235125]; 1,1,1-Trichloro-2-(o-chlorophenyl)-2-(p-chlorophenyl)ethane [PMID 9846162, 9860891, 15064155, 18324785, 26022396, 26812056 and 1 more]; 1,1,1-trichloro-2,2-bis(4-hydroxyphenyl)ethane [PMID 11861975, 15026081, 24994688]; 1,2,3,6,7,8-Hexachlorodibenzodioxin [PMID 18324785]; 1-Aminopyrene [PMID 18324785]; 1-Hydroxypyrene [PMID 18324785]; 1-nitropyrene [PMID 18324785]; 11beta,21-Dihydroxypregn-4-ene-3,20-dione 21-acetate [PMID 18324785]; 15-acetyldeoxynivalenol [PMID 27481073]; 16-alpha,17-Epoxypregn-4-ene-3,20-dione [PMID 18324785]; 17alpha-ethynylestradiol [PMID 12387416, 18324785, 20170705, 26865667]; 17alpha-hydroxyprogesterone [PMID 21543282]; 17beta-estradiol [PMID 9073609, 9846162, 9860891, 11335189, 11583108, 11861974 and 60 more]; 17beta-hydroxy-17-methylestra-4,9,11-trien-3-one [PMID 10053169, 11956172, 11981028, 12114440, 12377983, 12563111 and 11 more]; 17beta-hydroxy-5alpha-androstan-3-one [PMID 9073609, 9846162, 10188193, 10910998, 11118046, 11751618 and 46 more]; 2,2',3,3',6,6'-hexachlorobiphenyl [PMID 21357386]; 2,2',4,4',5,5'-hexachlorobiphenyl [PMID 21357386, 21729750]; 2,2',4,4'-Tetrabromodiphenyl ether [PMID 16005038, 19672399]; 2,2',4,5'-Tetrabromodiphenyl ether [PMID 18324785]; 2,2',5,5'-tetrachlorobiphenyl [PMID 21357386]; 2,2-(2-Chlorophenyl-4'-chlorophenyl)-1,1-dichloroethene [PMID 18324785].
PTEN is affected by 2,3',4,4',5-Pentachlorobiphenyl [PMID 18324785, 21357386, 26022396]; 2,3',5-trichlorobiphenyl [PMID 18324785]; 2,3,3',4,4',5-Hexachlorobiphenyl [PMID 18324785]; 2,3,4,7,8-Pentachlorodibenzofuran [PMID 18324785]; 2,3,5,6-tetrachlorobiphenyl [PMID 18324785]; 2,3,7,8-tetrachlorodibenzodioxine [PMID 15026081, 17101203, 18796159, 19815066, 27312872, 34747641]; 2,3-bis(4-hydroxyphenyl)propionitrile [PMID 17935960, 19264808, 23857583, 25106122, 28717100, 30017638]; 2,4'-dichlorobiphenyl [PMID 18324785]; 2,4-dibromophenyl 2,4,6-tribromophenyl ether [PMID 16005038, 18324785, 19672399, 20488240, 28803809]; 2,6-Di-tert-butyl-4-hydroxymethylphenol [PMID 18324785]; 2,6-dichlorobiphenyl [PMID 18324785]; 2-(2-amino-3-methoxyphenyl)chromen-4-one [PMID 12114440, 14975756]; 2-benzyl-4-chlorophenol [PMID 28728110]; 2-chlorobiphenyl [PMID 18324785]; 2-methylcholine [PMID 21179406]; 2-tert-butylhydroquinone [PMID 18324785]; 22-Hydroxycholesterol [PMID 17873880]; 25-hydroxycholesterol [PMID 17873880]; 27-Hydroxycholesterol [PMID 17873880]; 3,3',4,4',5-pentachlorobiphenyl [PMID 18324785, 21357386, 26022396]; 3,3',5,5'-tetrabromobisphenol A [PMID 18324785, 25576683]; 3,3'-Dichlorobenzidine [PMID 18324785]; 3,3'-Dimethoxybenzidine [PMID 18324785]; 3,3'-diindolylmethane [PMID 30247711]; 3,5-dichlorobiphenyl [PMID 18324785].
PTEN is affected by 3,6-diamino-10-methylacridinium chloride [PMID 30818834]; 3,6-diaminoacridine [PMID 30818834]; 3-acetyldeoxynivalenol [PMID 27481073]; 3-isobutyl-1-methyl-7H-xanthine [PMID 28628672]; 3-phenoxybenzoic acid [PMID 20410157]; 4,4'-sulfonyldiphenol [PMID 23714657, 24563381, 30582956]; 4-\{[(5,5,8,8-tetramethyl-5,6,7,8-tetrahydronaphthalen-2-yl)carbonyl]amino\}benzoic acid [PMID 25257666]; 4-bromophenyl 2,4-dibromophenyl ether [PMID 19672399]; 4-chloro-m-cresol [PMID 18324785]; 4-hexylbenzene-1,3-diol [PMID 18324785]; 4-nonylphenol [PMID 16169144]; 4-octylphenol [PMID 16169144]; 4-tert-octylphenol [PMID 18294747, 18324785, 26867867]; 5-aza-2'-deoxycytidine [PMID 18622747, 21170675, 21801466, 26432159]; 5-azacytidine [PMID 22841775]; 5-fluorouracil [PMID 17039268, 24737281]; 5-formyltetrahydrofolic acid [PMID 25841994]; 5-methoxypsoralen [PMID 30576070]; 7,12-dimethyltetraphene [PMID 18324785]; 9,9-bis(4-hydroxyphenyl)fluorene [PMID 28248286]; Allylestrenol [PMID 15316697]; Anilofos; Arsenic [PMID 25586904]; Arsenic Trioxide [PMID 19131511, 20534739, 20857258, 22521957, 22730174, 23239002 and 1 more]; Azelnidipine [PMID 25257666].
PTEN is affected by Benz[a]acridine [PMID 28377212]; Benz[c]acridine [PMID 28377212]; Benzo[j]fluoranthene [PMID 18324785]; Benzo[k]fluoranthene [PMID 12799773, 18324785]; Bisphenol A diglycidyl ether [PMID 16806087, 21769449]; Bisphenol B [PMID 24563381, 30582956, 30951782, 32387340]; Bromophos-ethyl [PMID 15064155]; Butylbenzyl phthalate [PMID 9846162, 11403899, 28571686, 29864457]; Chlomethoxyfen; Chlormadinone acetate [PMID 15316697]; Chlorobenzilate [PMID 18324785]; Copper [PMID 20424113, 30911355]; D-glucitol [PMID 16807353]; DDD [PMID 15064155, 26022396]; DDE [PMID 9073609, 10053169, 11861974, 15064155, 15084347, 18324785 and 5 more]; DDT [PMID 9860891, 15064155, 26022396, 26139245, 26812056]; Di-n-hexyl phthalate [PMID 28571686]; Di-n-octyl phthalate [PMID 28571686]; Dibenz[a,j]acridine [PMID 28377212]; Dichlofenthion [PMID 15064155]; Dicyclohexyl phthalate [PMID 28571686, 28717100]; Dimethyl phthalate [PMID 28571686]; EPN [PMID 15064155]; Fenchlorphos [PMID 18324785]; Fusarenone X [PMID 27481073].
PTEN is affected by GW 9662 [PMID 17506947, 28834734, 31163220]; Galiellalactone [PMID 24631022, 30254184]; Glyphosate [PMID 19539684]; Heptachlor epoxide [PMID 15064155]; Icaritin [PMID 22613215]; LY294002 [PMID 18486176, 18622747]; M1 [PMID 11403899, 11861974]; M2 [PMID 11403899, 11861974]; MC-4379 [PMID 18324785]; Mitotane [PMID 26139245]; Monobutylphthalate [PMID 19643168]; N,N-dimethylethanolamine [PMID 18324785]; N-acetyl-L-cysteine [PMID 18829485, 21195169, 35430258]; N-benzyloxycarbonyl-L-leucyl-L-leucyl-L-leucinal [PMID 17684018, 33256086]; N-methyl-4-phenylpyridinium [PMID 31907031, 35279586]; Nicotine [PMID 18448488, 20106947]; Nisoldipine [PMID 25257666]; Nivalenol [PMID 27481073]; Nonylphenol [PMID 14754635, 16756374, 26867867, 29427707]; Nookatone [PMID 18324785]; O-Desmethylangolensin; PCB138 [PMID 18324785, 21357386]; Piperophos; Pirarubicin [PMID 25257666]; Resveratrol [PMID 15829497, 16118406, 17935960, 18454317, 19796711, 20637737 and 18 more].
PTEN is affected by Rhapontigenin [PMID 17692514, 17935960]; Rosiglitazone [PMID 12670479, 16425225, 16775433, 16806087, 17506947, 29910772]; S3I-201; SB 203580 [PMID 18215737]; Tetrachlorobisphenol A [PMID 16893599, 21561829, 36190352]; Thiobencarb; Trenbolone acetate [PMID 16818248, 18324785, 20821581]; Triptolide [PMID 30394310]; U0126 [PMID 18448488, 26432159]; Zinc deficiency [PMID 15980035, 28086195]; acridines [PMID 28377212]; afimoxifene [PMID 9846162, 15103026, 28248286, 28704378]; aflatoxin B1 [PMID 27153756]; alachlor [PMID 18324785]; aldrin [PMID 26022396]; all-trans-phytoene [PMID 17051425]; all-trans-phytofluene [PMID 17051425]; all-trans-retinoic acid [PMID 17960384, 21801466, 23724009, 33167477]; allyl isothiocyanate [PMID 37318315]; alpha-hexachlorocyclohexane [PMID 15064155, 15084347, 21962538, 26022396]; alpha-naphthoflavone [PMID 12970580]; alsterpaullone [PMID 21111724]; alternariol [PMID 27481073]; androgen [PMID 15378487, 28377212]; andrographolide [PMID 23845849].
PTEN is affected by anthra[1,9-cd]pyrazol-6(2H)-one [PMID 20534739]; anthracen-2-amine [PMID 18324785]; anthracene [PMID 18324785, 28377212]; antimycin A [PMID 35430258]; apigenin [PMID 16118406, 16860978, 17132221]; aristolochic acid A [PMID 33212167]; arsenite(3-) [PMID 22387281]; astaxanthin [PMID 33212048]; benidipine [PMID 25257666]; benzo[a]pyrene [PMID 10771140, 12799773, 18324785, 20624995, 26022396, 26314263 and 2 more]; benzo[a]pyrene diol epoxide I [PMID 19150397, 20018196]; benzo[b]fluoranthene [PMID 28728110]; benzoates [PMID 29472718]; benzophenones [PMID 18324785]; beta-Zearalanol [PMID 25455890]; beta-carotene [PMID 17051425]; beta-hexachlorocyclohexane [PMID 15064155, 26022396]; bicalutamide [PMID 10053169, 11956172, 12114440, 12730620, 12970580, 15171712 and 13 more]; bilirubin IXalpha [PMID 18215737]; biliverdin [PMID 18215737]; biphenyl-2,2'-diol [PMID 18324785]; biphenyl-2-ol; birabresib [PMID 33806232]; bis(2-ethylhexyl) phthalate [PMID 19643168, 28571686, 31163220]; bisphenol A [PMID 9846162, 11403899, 12402979, 14754635, 14975756, 15084347 and 43 more].
PTEN is affected by bisphenol A dimethacrylate [PMID 18324785]; bisphenol F [PMID 15110108, 24563381, 25576683, 28628672, 30582956, 31388671]; bitertanol [PMID 23871939]; bortezomib [PMID 30818834]; budesonide [PMID 18324785]; busulfan [PMID 18324785]; butachlor [PMID 20143881]; butylated hydroxyanisole [PMID 16756374]; butyric acid [PMID 15103026]; cadmium atom [PMID 16635015]; cadmium dichloride [PMID 11751618, 21195169, 24111524, 25851441, 27510461, 33129824 and 1 more]; calciol [PMID 16508948, 21801466]; camptothecin [PMID 30885713]; cannabidiol [PMID 30096889, 30713602]; cantharidin [PMID 31945315]; capillarisin [PMID 24333736]; carbamazepine [PMID 24752500, 28728110]; carbon monoxide [PMID 18215737]; carfilzomib [PMID 30818834]; carnosic acid [PMID 23239002]; chelator [PMID 30911355]; chlornitrofen; chloropropylate [PMID 15064155]; chlorpyrifos [PMID 28728110]; chlozolinate [PMID 18324785].
PTEN is affected by chromium(6+) [PMID 27323401]; chrysene [PMID 12799773, 18324785]; cilostazol [PMID 12807996]; cisplatin [PMID 11707646, 20106947, 30871063]; cladribine [PMID 21801466]; cobalt dichloride [PMID 19376846, 24386269, 26314263]; colforsin daropate hydrochloride [PMID 17219378]; copper(II) sulfate [PMID 19549813]; corticosterone [PMID 18324785, 21543282]; cortisol [PMID 15084347]; cosmetic [PMID 18324785]; coumestrol [PMID 16118406, 19167446]; crocidolite asbestos [PMID 21570478]; cucurbitacin E [PMID 27106530]; curcumin [PMID 22258452, 24831732]; cyanophos; cycloheximide [PMID 16425225, 33256086]; cyclopentanes [PMID 18324785]; cyfluthrin [PMID 20410157]; cyhalothrin [PMID 20410157]; cypermethrin [PMID 17980950, 18324785, 20410157, 22172556, 22664485, 23871939]; cyprodinil [PMID 28728110, 28803809]; cyproterone acetate [PMID 10053169, 15084347, 15110108, 15964245, 18324785, 21543282]; cytochalasin D [PMID 28086195]; daidzein [PMID 11403899, 16118406, 17252558, 17266178, 18937077, 19161236 and 3 more].
PTEN is affected by danazol [PMID 21543282]; daunorubicin [PMID 25257666]; deguelin [PMID 19139008]; delta-hexachlorocyclohexane [PMID 15064155, 26022396]; deltamethrin [PMID 20410157]; deoxynivalenol [PMID 22846391, 27481073]; dexamethasone [PMID 15084347, 18324785, 28628672, 28803809]; diarylheptanoid [PMID 19654927]; diazinon [PMID 22964155, 28728110]; dibenz[a,h]anthracene [PMID 10771140, 28377212, 28803809]; dibutyl phthalate [PMID 19643168, 26867867, 28571686]; dichlorvos [PMID 17219378]; diclofenac [PMID 24752500, 29777833]; dicofol [PMID 15064155, 18324785]; dicrotophos [PMID 28302478]; dieldrin [PMID 18324785, 26022396]; diethyl phthalate [PMID 28571686]; diethylstilbestrol [PMID 15316697, 18324785, 19161236, 26867867]; digitoxin [PMID 34717917]; diisobutyl phthalate [PMID 28571686]; dimethyl sulfoxide [PMID 28377212]; dioxygen [PMID 25297617]; dipentyl phthalate [PMID 28571686]; disodium selenite [PMID 17346688]; disulfiram [PMID 20424113].
PTEN is affected by diuron [PMID 18324785]; dorsomorphin [PMID 20673057, 27188386]; doxorubicin [PMID 11707646, 17330857, 25257666, 26969377]; emodin [PMID 19161236]; endocrine disruptor [PMID 25198161]; endosulfan [PMID 9860891, 14975756, 15064155, 18324785, 26139245]; endrin [PMID 26022396, 26139245]; enilconazole [PMID 18324785]; enzacamene [PMID 12765243]; enzalutamide [PMID 27994731, 28757136]; enzyme inhibitor [PMID 25622137]; epoxiconazole [PMID 18324785, 20132345]; equol [PMID 16118406, 23857583]; estriol [PMID 18324785, 28803809]; estrogen [PMID 11230179]; ethion [PMID 15064155]; ethoxyquin; ethyl methanesulfonate [PMID 23649840]; etofenprox; etoposide [PMID 28377212, 30818834]; felodipine [PMID 25257666]; fenarimol [PMID 15064155, 18324785, 26602169, 26812056]; fenhexamid [PMID 23052036, 26812056]; fenitrothion [PMID 18324785, 21251949]; fenpyroximate [PMID 30818834].
PTEN is affected by fenthion [PMID 18324785]; fenvalerate [PMID 20410157]; finasteride [PMID 18324785, 20132345]; fipronil [PMID 28728110]; flame retardant [PMID 16005038, 18324785]; flavanone [PMID 22056764]; flucythrinate; fludioxonil [PMID 23052036, 26812056]; fludrocortisone; fluoranthene [PMID 18324785]; fluorotelomer alcohol [PMID 17603182]; fluoxastrobin [PMID 30818834]; flutamide [PMID 9846162, 11118046, 11956172, 11981028, 12730620, 16169144 and 19 more]; folic acid [PMID 23219837, 25841994, 27113042]; food additive [PMID 18324785]; formaldehyde [PMID 23649840]; fulvestrant [PMID 15026081, 15103026, 15171712, 15316697, 17692514, 17935960 and 6 more]; galaxolide [PMID 29427707]; gallic acid [PMID 26530725]; gamma-linolenic acid [PMID 18324785]; gamma-terpinene [PMID 31393563]; gemcitabine [PMID 17039268, 22348037]; genistein [PMID 11403899, 12391264, 15829497, 16118406, 17132221, 17266178 and 10 more]; gossypetin [PMID 25622137]; graphene oxide [PMID 32070776].
PTEN is affected by hemin [PMID 18215737]; heptachlor [PMID 15064155, 26022396, 26139245]; herbicide [PMID 19539684]; hexachlorocyclohexane [PMID 15064155, 26022396, 26139245]; hydrazone [PMID 22056764]; hydrogen peroxide [PMID 11916965, 33212048]; hydroxyflutamide [PMID 10053169, 11861974, 11861975, 12730620, 15084347, 18324785 and 7 more]; idarubicin [PMID 25257666]; imatinib methanesulfonate [PMID 23231951]; indirubin-3'-monoxime [PMID 21111724]; indole-3-methanol [PMID 16082211]; indometacin [PMID 28628672]; iprodione [PMID 19564212]; isofenphos; kaempferol [PMID 16118406, 18937077]; kenpaullone [PMID 21111724]; ketoconazole [PMID 11118046, 18324785, 26867867]; kresoxim-methyl [PMID 30818834]; lacidipine [PMID 25257666]; lead(0) [PMID 28903495]; leflunomide [PMID 28988120]; leptophos [PMID 15064155]; lercanidipine [PMID 25257666]; linalool [PMID 31393563]; linalyl acetate [PMID 31393563].
PTEN is affected by linuron [PMID 10910998, 11861974, 18324785, 18486176, 21251949, 26867867]; lipopolysaccharide [PMID 21586572, 21595956, 22118570, 35953652]; liquiritigenin [PMID 25106122]; lovastatin [PMID 16425225]; lupeol [PMID 20979057]; luteolin [PMID 16860978]; luteolin 7-O-beta-D-glucoside [PMID 31381935]; lycopene [PMID 17051425]; malathion [PMID 23871939]; mancozeb [PMID 23871939]; manidipine [PMID 25257666]; medroxyprogesterone acetate [PMID 11861974]; mefenacet; meprednisone [PMID 18324785]; mercury dichloride [PMID 27188386]; methiocarb [PMID 15064155, 18324785]; methotrexate [PMID 17400583]; methoxyacetic acid [PMID 15103026, 18486176]; methoxychlor [PMID 11861975, 14975756, 18324785, 26139245, 26867867, 28377212]; methyl methanesulfonate [PMID 23649840]; methylarsonic acid [PMID 24091636]; methylarsonous acid [PMID 20045430, 22015448, 28823542]; methylmercury chloride [PMID 26272509, 28001369]; methylmercury(1+) [PMID 26314263]; methyltestosterone [PMID 26867867].
PTEN is affected by mibolerone [PMID 8798622]; microcystin-LR [PMID 28062358]; mifepristone [PMID 11956172, 18324785, 21543282]; mono(2-ethylhexyl) phthalate [PMID 34910997]; monobenzyl phthalate [PMID 28571686]; n-propyl gallate [PMID 16756374]; nebivolol [PMID 19330906]; nickel dichloride [PMID 17312168]; nickel sulfate [PMID 16780908]; niclosamide [PMID 29843133]; nilutamide [PMID 18324785, 21543282]; nimodipine [PMID 25257666]; nitrendipine [PMID 25257666]; nitrobenzenes [PMID 18324785]; nitrofen [PMID 18324785]; norethisterone acetate [PMID 22217510]; ochratoxin A [PMID 19287073, 25002221, 26314263, 27481073, 34101318]; oleanolic acid [PMID 20726234]; omacetaxine mepesuccinate [PMID 31726078]; orlistat [PMID 32045588]; osthole [PMID 31870840]; oxybenzone [PMID 12730620, 36581016]; paclitaxel [PMID 11707646, 20106947]; paracetamol [PMID 29777833]; parathion [PMID 17980950].
PTEN is affected by parathion-methyl [PMID 18324785]; paxilline [PMID 12807996]; pencycuron; pendimethalin [PMID 15064155]; perfluorobutyric acid [PMID 29601859]; perfluorohexanoic acid [PMID 29601859]; perfluorooctane-1-sulfonic acid [PMID 29601859]; perfluorooctanoic acid [PMID 23978341, 29601859]; permethrin [PMID 16621434, 17980950, 20410157, 28803809]; pesticide [PMID 18324785, 26022396]; phenanthrene [PMID 26022396]; phosalone; phosphatidylcholine(1+); phosphatidylethanolamine; picoxystrobin [PMID 30818834]; pioglitazone [PMID 32589349]; plasticiser [PMID 18324785]; polybromobiphenyl [PMID 19672399]; polycyclic arene [PMID 12970580]; prochloraz [PMID 12377983, 18324785, 20132345, 20821581, 21251949, 26602169]; procymidone [PMID 10053169, 10188193, 12563111, 18324785, 20132345, 20821581 and 1 more]; progesterone [PMID 9073609, 15084347, 18324785, 21543282, 26867867, 28803809]; propamocarb [PMID 26812056]; propanil; propiconazole [PMID 18324785, 20132345, 23871939, 26602169, 28728110].
PTEN is affected by propofol [PMID 35238236]; prothiofos [PMID 15064155]; pterostilbene [PMID 23313376]; puerarin [PMID 18937077]; pyrene [PMID 18324785, 26022396]; pyridaben [PMID 30818834]; quartz [PMID 35499148]; quercetin [PMID 12391264, 14715546, 15829497, 16118406, 16239064, 17111826 and 7 more]; quinalphos [PMID 15064155]; raloxifene hydrochloride [PMID 17654759, 17962382]; reactive oxygen species [PMID 18829485, 25800948]; rotenone [PMID 30818834]; selenic acid [PMID 22366233]; selenomethionine [PMID 16239064]; silicon dioxide [PMID 27621875]; silver molecular entity [PMID 29306025]; simvastatin [PMID 19886038]; sirolimus [PMID 18622747, 18776922, 31676321]; sodium arsenite [PMID 16014739, 20056578, 24068038, 24431212, 25804888, 26432159 and 5 more]; sodium fluoride [PMID 34942272]; sophoraflavanone B [PMID 17716812]; spiro compound [PMID 25320076]; spironolactone [PMID 10053169, 18324785]; stanozolol [PMID 28377212]; stilbenoid [PMID 25063218].
PTEN is affected by tamoxifen [PMID 8650195, 14975756, 15316697, 19672399, 26778350, 30582956]; tea tree oil [PMID 31393563]; tebuconazole [PMID 18324785, 20132345, 26602169]; terbutylazine [PMID 23871939]; tert-butyl hydroperoxide [PMID 15336504]; testosterone [PMID 9073609, 9710597, 15084347, 15956332, 16954335, 18486176 and 7 more]; testosterone enanthate [PMID 23294483]; tetrachlorohydroquinone [PMID 18324785]; tetradifon [PMID 26139245]; tetralin [PMID 15737489]; tetramethrin [PMID 16621434]; tetraphene [PMID 28377212]; thalidomide [PMID 19567134]; tibolone [PMID 16720731]; tocopherol [PMID 12032296]; tofacitinib [PMID 22348037]; tolclofos-methyl [PMID 15064155]; topotecan [PMID 30818834]; toremifene [PMID 15316697]; toxaphene [PMID 18324785, 26022396]; triadimefon [PMID 18324785, 21251949]; tributyl phosphate [PMID 24051214, 26778350]; tributylstannane [PMID 26314263]; trichostatin A [PMID 15103026, 17330857, 24935251, 26272509, 27188386]; triclocarban [PMID 18795164, 20821581].
PTEN is affected by triclosan [PMID 18324785, 28728110, 29427707]; trifloxystrobin [PMID 30818834]; triflumizole; trifluridine [PMID 30818834]; triphenyl phosphate [PMID 24051214, 26778350, 28728110]; tubastatin A [PMID 34910997]; tyrphostin AG 1478 [PMID 25841994]; urethane [PMID 28818685]; valproic acid [PMID 15103026, 23892311, 26272509, 27188386, 28001369, 29154799]; valsartan [PMID 12846741]; vincaleukoblastine [PMID 28086195]; vinclozolin [PMID 9846162, 10053169, 11861974, 11861975, 12563111, 12730620 and 11 more]; vorinostat [PMID 27188386, 30818834]; wortmannin [PMID 17935137, 36190352]; zearalenone [PMID 18324785, 25455890, 27481073].
PTEN is in a complex with H3-4; H4C1; H4C11; H4C12; H4C13; H4C14; H4C15; H4C16; H4C2; H4C3; H4C4; H4C5; H4C6; H4C8; H4C9; NFKB1; TXN.